Glycan: (Gal)3 (LFuc)2
KEGG glycan G07627

## Properties
  Mass: 796.7
  Composition: (Gal)3 (LFuc)2

## Cross-references
  CCSD
  GlyTouCan: G71692DZ
  JCGGDB: JCGG-STR013348

## References
  Tseng K et al. Characterization of neutral oligosaccharide-alditols from Xenopus laevis egg jelly coats by matrix-assisted laser desorption Fourier transform mass spectrometry. Anal Biochem 250:18-28 (1997) PMID:9234894
